Left side:
- IC-asc-C9 [icas#10(1−)]: CHEBI:140801; formula C24H32NO7, charge -1; SMILES C[C@H](CCCCCCC(=O)[O-])O[C@@H]1O[C@@H](C)[C@H](OC(=O)c2c[nH]c3ccccc23)C[C@H]1O
- ATP [ATP(4−)]: CHEBI:30616; formula C10H12N5O13P3, charge -4; SMILES Nc1ncnc2c1ncn2[C@@H]1O[C@H](COP(=O)([O-])OP(=O)([O-])OP(=O)([O-])[O-])[C@@H](O)[C@H]1O
- CoA [coenzyme A(4−)]: CHEBI:57287; formula C21H32N7O16P3S, charge -4; SMILES CC(C)(COP(=O)([O-])OP(=O)([O-])OC[C@H]1O[C@@H](n2cnc3c(N)ncnc32)[C@H](O)[C@@H]1OP(=O)([O-])[O-])[C@@H](O)C(=O)NCCC(=O)NCCS
Right side:
- IC-asc-C9-CoA [IC-asc-C9-CoA(4−)]: CHEBI:166973; formula C45H63N8O22P3S, charge -4; SMILES C[C@H](CCCCCCC(=O)SCCNC(=O)CCNC(=O)[C@H](O)C(C)(C)COP(=O)([O-])OP(=O)([O-])OC[C@H]1O[C@@H](n2cnc3c(N)ncnc32)[C@H](O)[C@@H]1OP(=O)([O-])[O-])O[C@@H]1O[C@@H](C)[C@H](OC(=O)c2c[nH]c3ccccc23)C[C@H]1O
- AMP [adenosine 5'-monophosphate(2−)]: CHEBI:456215; formula C10H12N5O7P, charge -2; SMILES Nc1ncnc2c1ncn2[C@@H]1O[C@H](COP(=O)([O-])[O-])[C@@H](O)[C@H]1O
- diphosphate [diphosphate(3−)]: CHEBI:33019; formula HO7P2, charge -3; SMILES O=P([O-])([O-])OP(=O)([O-])O
Reaction SMILES (left to right): C[C@H](CCCCCCC(=O)[O-])O[C@@H]1O[C@@H](C)[C@H](OC(=O)C2=CNC3=C2C=CC=C3)C[C@H]1O.NC1=NC=NC2=C1N=CN2[C@@H]1O[C@H](COP(=O)([O-])OP(=O)([O-])OP(=O)([O-])[O-])[C@@H](O)[C@H]1O.CC(C)(COP(=O)([O-])OP(=O)([O-])OC[C@H]1O[C@@H](N2C=NC3=C2N=CN=C3N)[C@H](O)[C@@H]1OP(=O)([O-])[O-])[C@@H](O)C(=O)NCCC(=O)NCCS>>C[C@H](CCCCCCC(=O)SCCNC(=O)CCNC(=O)[C@H](O)C(C)(C)COP(=O)([O-])OP(=O)([O-])OC[C@H]1O[C@@H](N2C=NC3=C2N=CN=C3N)[C@H](O)[C@@H]1OP(=O)([O-])[O-])O[C@@H]1O[C@@H](C)[C@H](OC(=O)/C2=C/NC3=C2C=CC=C3)C[C@H]1O.NC1=NC=NC2=C1N=CN2[C@@H]1O[C@H](COP(=O)([O-])[O-])[C@@H](O)[C@H]1O.O=P([O-])([O-])OP(=O)([O-])O
Status: approved, chemically balanced.

Enzymes curated in Swiss-Prot (1 proteins, 1 organisms):
- Caenorhabditis elegans: acs-7, Acyl-CoA synthetase 7 (Q17577; experimental; PMID:29863473, PMID:32702987)

Literature: PMID:29863473

These participants make up RHEA:66240: IC-asc-C9 + ATP + CoA = IC-asc-C9-CoA + AMP + diphosphate
Comment: Multi-step reaction: RHEA:66244 and RHEA:66248
Specific form of: a carboxylate + ATP + CoA = an acyl-CoA + AMP + diphosphate (RHEA:24336)
